Pathway figure: Huaier inhibits cell proliferation and metastasis by upregulating DARC and downregulating its ligands
Paper: Research Progress on the Anti-Cancer Molecular Mechanisms of Huaier. Tongtong Qi, et al. Onco Targets Ther. 2020;13:12587-12599. PMC7737552, F2
Text mining of the figure suggests these Homo sapiens genes: CDH2, CDH1, BMI1, YAP1

Caption: Huaier inhibits cell proliferation and metastasis by upregulating DARC and downregulating its ligands. Huaier suppresses EMT by downregulating twist to inhibit tumor metastasis while the medicine inhibits metastasis by inhibiting c-Myc-Bmi1 signaling pathway. Huaier also upregulates miR-122 to inhibit adhesion and metastasis, and inhibits the proliferation and metastasis by promoting the phosphorylation of Yap1 as well as promoting the transfer of Yap1 to the cytoplasm.
